Fendrr (MGI:MGI:1916040)
GO-CAM causal activity model. Organism: Mus musculus.

Annotated activities:
- Fendrr has core promoter sequence-specific DNA binding; input Pitx2 [direct assay: PMID 23369715]
- Fendrr has core promoter sequence-specific DNA binding; input Foxf1 [direct assay: PMID 23369715]
- Fendrr acts causally upstream of or within chromatin organization [mutant phenotype: PMID 23369715]
- Fendrr acts causally upstream of or within post-embryonic development [mutant phenotype: PMID 25909911]
- Fendrr acts causally upstream of or within lateral mesoderm development [mutant phenotype: PMID 23369715]
- Fendrr acts causally upstream of or within embryonic lung development [mutant phenotype: PMID 25909911]
- Fendrr acts causally upstream of or within respiratory system development [mutant phenotype: PMID 25909911]
- Fendrr acts causally upstream of or within embryonic organ development [mutant phenotype: PMID 24381249]
- Fendrr acts causally upstream of or within multicellular organism growth [mutant phenotype: PMID 25909911]
Other statements:
- Fendrr (located in nucleus) [curator inference: PMID 23369715]